Drug: Brilacidin (USAN/INN)
KEGG drug D10414

Properties:
  Formula: C40H50F6N14O6
  Exact mass: 936.3942
  Mol weight: 936.91

Efficacy:
  Antibacterial

Comment:
  defensin-mimetic
  Chemical structure group: DG01427

Cross-references:
  CAS: 1224095-98-0
  PubChem: 172232507
  ChEBI: 201493
